Organism: Escherichia coli K-12
EC: 6.1.1.6
Copies in the complex: 2

## Reactions catalysed
L-Lysine + Adenosine triphosphate + Hydrogen Ion + tRNA(Lys) => Adenosine monophosphate + Pyrophosphate + L-Lysyl-tRNA(Lys)

## Function
Involved in nucleotide binding. Also can synthesize a number of adenyl dinucleotides (in particular AppppA). These dinucleotides have been proposed to act as modulators of the heat-shock response and stress response.

Enzyme or complex: lysine tRNA synthetase (Lysyl-tRNA synthetase, heat inducible, lysU, UniProt P0A8N5)